Protoheme biosynthesis in Oryza sativa subsp. indica (Rice)

Class: Porphyrin-containing compound metabolism

Sub-pathway: protoheme from protoporphyrin-IX
Step 1 of 1: Ferrochelatase-2, chloroplastic, gene HEMH, UniProt A2Y3Q5, EC 4.98.1.1
  heme b + 2 H(+) = protoporphyrin IX + Fe(2+) [RHEA:22584]
  Location: Plastid, chloroplast
